MNXR166619: 2-Hydroxyglutarate:(acceptor) 2-oxidoreductase

Reaction: FADH2 + 2-oxoglutarate + 2 H(+) = FAD + (S)-2-hydroxyglutarate
Mass and charge balanced.
Compounds:
- FADH2 (MNXM1105762; chebi:58307), C27H33N9O15P2, charge -2, SMILES CC1=CC2=C(C=C1C)N(C[C@H](O)[C@H](O)[C@H](O)COP(=O)([O-])OP(=O)([O-])OC[C@H]1O[C@@H](N3C=NC4=C3N=CN=C4N)[C@H](O)[C@@H]1O)C1=C(N2)C(=O)NC(=O)N1
- 2-oxoglutarate (MNXM1368744; chebi:16810), C5H4O5, charge -2, SMILES O=C([O-])CCC(=O)C(=O)[O-]
- H(+) (MNXM1; mnx:PROTON), H, charge 1, SMILES [H+]
- FAD (MNXM1364149; chebi:57692), C27H33N9O15P2, charge 0, SMILES CC1=CC2=C(C=C1C)N(C[C@H](O)[C@H](O)[C@H](O)COP(=O)(O)OP(=O)(O)OC[C@H]1O[C@@H](N3C=NC4=C3N=CN=C4N)[C@H](O)[C@@H]1O)C1=NC(=O)NC(=O)C1=N2
- (S)-2-hydroxyglutarate (MNXM733231; chebi:16782), C5H6O5, charge -2, SMILES O=C([O-])CC[C@H](O)C(=O)[O-]
EC numbers: 1.1.99.2 (L-2-hydroxyglutarate dehydrogenase)

The same reaction in each source database:
- Rhea 30087: (S)-2-hydroxyglutarate + FAD + H(+) = FADH2 + 2-oxoglutarate
- ModelSEED rxn15408 (2-Hydroxyglutarate:(acceptor) 2-oxidoreductase; R03534): FAD + (S)-2-Hydroxyglutarate = 2-Oxoglutarate + FADH2
